Nitrogen metabolism in Arabidopsis thaliana (Mouse-ear cress)

Class: Energy metabolism

Member: Glutamate synthase 1 [NADH], chloroplastic, gene GLT1 (At5g53460), UniProt Q9LV03, EC 1.4.1.14
  2 L-glutamate + NAD(+) = L-glutamine + 2-oxoglutarate + NADH + H(+) [RHEA:13753]
  Cofactors: [3Fe-4S] cluster, FAD, FMN
  Location: Plastid, chloroplast
Member: Ferredoxin-dependent glutamate synthase 1, chloroplastic/mitochondrial, gene GLU1 (At5g04140), UniProt Q9ZNZ7, EC 1.4.7.1
  L-glutamine + 2 reduced [2Fe-2S]-[ferredoxin] + 2-oxoglutarate + 2 H(+) => 2 oxidized [2Fe-2S]-[ferredoxin] + 2 L-glutamate [RHEA:12128] PMID:19223513
  Cofactors: [3Fe-4S] cluster, FAD, FMN
  Location: Plastid, chloroplast stroma. Mitochondrion matrix
  Evidence for the pathway: curator inference
Member: Ferredoxin-dependent glutamate synthase 2, chloroplastic, gene GLU2 (At2g41220), UniProt Q9T0P4, EC 1.4.7.1
  2 oxidized [2Fe-2S]-[ferredoxin] + 2 L-glutamate = L-glutamine + 2 reduced [2Fe-2S]-[ferredoxin] + 2-oxoglutarate + 2 H(+) [RHEA:12128]
  Cofactors: [3Fe-4S] cluster, FAD, FMN
  Location: Plastid, chloroplast stroma
